Type: chemical
Organism: Homo sapiens

Targets:
1. [this chemical] down-regulates the activity of IMPDH2 by chemical inhibition. PMID 11288107

Regulator: Merimepodib
Identifier: CID:153241